Phosphoproteins identified in NIL-R (R) and NIL-S (S) roots inoculated with V
Phosphoproteomics Profiling of Cotton (Gossypium hirsutum L.) Roots in Response to Verticillium dahliae Inoculation. Yihao Zhang, et al. ACS Omega. 2019 Nov 5;4(19):18434-18443. PMC6844108, F3

Phosphoproteins identified in NIL-R (R) and NIL-S (S) roots inoculated with V. dahliae related to plant–pathogen interaction pathway in the KEGG database.
